slc2a1a (ZFIN:ZDB-GENE-030131-3158)
GO-CAM causal activity model. Organism: Danio rerio.

Annotated activities:
- slc2a1a has D-glucose transmembrane transporter activity [mutant phenotype: PMID 16543226]
- slc2a1a acts causally upstream of or within negative regulation of apoptotic process [mutant phenotype: PMID 16543226]
- slc2a1a acts causally upstream of or within endothelial cell development [mutant phenotype: PMID 21194153]
- slc2a1a acts causally upstream of or within D-glucose import across plasma membrane [direct assay, mutant phenotype: PMID 16543226, PMID 20356836]
- slc2a1a acts causally upstream of or within cerebellum vasculature development [mutant phenotype: PMID 21194153]
- slc2a1a acts causally upstream of or within sprouting angiogenesis [mutant phenotype: PMID 25384978]
Other statements:
- slc2a1a (located in plasma membrane) [curator inference: GO_REF:0000111]